eletriptan
organism not stated, Comparative Toxicogenomics Database, MeSH C115647

Interactions in context:
- eletriptan binds to and results in increased activity of HTR1B protein (PMID 10427351, 11993610)
- eletriptan binds to and results in increased activity of HTR1D protein (PMID 10427351, 11993610)
